URE2 regulon
Saccharomyces cerevisiae S288C, Gene Ontology annotations (SGD)

Regulator gene: S000005173, glutathione peroxidase

Repressed targets (2):
- GLN3 (S000000842), nitrogen-responsive transcriptional regulator GLN3: target of negative regulation of transcription by RNA polymerase II, mutant phenotype, PMID 10748041
- GAT1 (S000001873), Gat1p: target of negative regulation of transcription by RNA polymerase II, mutant phenotype, PMID 10799523
